# Sdc1 (syndecan 1)

Organism: Mus musculus
Source: PhosphoSitePlus regulatory sites

Modified sites with a known effect (1):
- S286 phosphorylation: MKKKDEGsYSLEEPK | domain Syndecan | function: intracellular localization | PMID 16807246

Protein type: Extracellular matrix; Membrane protein, integral; Motility/polarity/chemotaxis
UniProt: P18828
